Curated chemical-gene interactions, Comparative Toxicogenomics Database
Organism: organism not stated

The compound results in decreased susceptibility to protein:
- EGF (PMID 21794976)

The compound results in decreased expression of protein:
- ESR1 (PMID 22399296)

The compound results in decreased expression of:
- MCL1 (PMID 21880625)

The compound results in decreased stability of protein mutant form:
- PDK2 (PMID 24719335)

Interactions in context:
- Butylated Hydroxyanisole inhibits the reaction [[TNF protein co-treated with the compound] results in increased activity of CASP3 protein] (PMID 15950244)
- CAT protein inhibits the reaction [[SOD2 protein results in increased chemical synthesis of Hydrogen Peroxide] inhibits the reaction [[TNF protein co-treated with the compound] results in increased cleavage of and results in increased activity of CASP3 protein]] (PMID 16910777)
- Masoprocol inhibits the reaction [[TNF protein co-treated with the compound] results in increased activity of CASP3 protein] (PMID 15950244)
- [SOD2 protein results in increased chemical synthesis of Hydrogen Peroxide] inhibits the reaction [[TNF protein co-treated with the compound] results in increased cleavage of and results in increased activity of CASP3 protein] (PMID 16910777)
- [TNF protein co-treated with the compound] results in increased activity of CASP3 protein (PMID 15950244)
- [TNF protein co-treated with the compound] results in increased cleavage of and results in increased activity of CASP3 protein (PMID 16910777)
- Butylated Hydroxyanisole inhibits the reaction [[TNF protein co-treated with the compound] results in increased activity of CASP7 protein] (PMID 15950244)
- Masoprocol inhibits the reaction [[TNF protein co-treated with the compound] results in increased activity of CASP7 protein] (PMID 15950244)
- [TNF protein co-treated with the compound] results in increased activity of CASP7 protein (PMID 15950244)
- Butylated Hydroxyanisole inhibits the reaction [[TNF protein co-treated with the compound] results in increased activity of CASP8 protein] (PMID 15950244)
- Masoprocol inhibits the reaction [[TNF protein co-treated with the compound] results in increased activity of CASP8 protein] (PMID 15950244)
- [TNF protein co-treated with the compound] results in increased activity of CASP8 protein (PMID 15950244)
- CAT protein inhibits the reaction [[SOD2 protein results in increased chemical synthesis of Hydrogen Peroxide] results in decreased susceptibility to [TNF protein co-treated with the compound]] (PMID 16910777)
- the compound inhibits the reaction [Rapeseed Oil results in increased expression of COL1A1 mRNA] (PMID 8119541)
- benzyloxycarbonylleucyl-leucyl-leucine aldehyde inhibits the reaction [the compound results in decreased expression of ESR1 protein] (PMID 22399296)
- [SOD2 protein results in increased chemical synthesis of Hydrogen Peroxide] results in decreased susceptibility to [TNF protein co-treated with the compound] (PMID 16910777)
- the compound affects the reaction [TNF protein affects the susceptibility to Carbachol] (PMID 11245595)

Effects on cell and tissue processes:
- [the compound co-treated with TNF protein] results in increased apoptotic process, in Kidney, Cell Line (PMID 20626587)
- the compound inhibits the reaction [Colchicine results in increased apoptotic process], in Dentate Gyrus, Cells (PMID 12576187)
- the compound inhibits the reaction [Dinoprostone results in increased apoptotic process], in Hippocampus, Neurons (PMID 15234114)
- GPX4 protein inhibits the reaction [the compound results in increased apoptotic process], in Fibroblasts, Cell Line (PMID 10506188)
- Masoprocol inhibits the reaction [[TNF protein co-treated with the compound] results in increased apoptotic process], in Fibroblasts, Cell Line (PMID 15950244)
- [TNF protein co-treated with the compound] results in increased apoptotic process, in Fibroblasts, Cell Line (PMID 15950244)
- Minocycline inhibits the reaction [[TNF protein co-treated with the compound] results in increased cell death], in Neostriatum, Neurons, Cell Line (PMID 12930891)
- the compound inhibits the reaction [Dinoprostone results in decreased lymphocyte activation], in B-Lymphocytes (PMID 8131204)
- the compound affects negative regulation of translation (PMID 22258905, 9113384)
- the compound inhibits the reaction [Dinoprostone results in decreased regulation of cell size], in B-Lymphocytes (PMID 8131204)

Compound: Cycloheximide (MeSH D003513)
